# 2-Hydroxyisobutanoyl-CoA
KEGG compound C21287
Also called: 2-Hydroxy-2-methylpropanoyl-CoA

[Properties]
  Formula: C25H42N7O18P3S
  Exact mass: 853.1520
  Mol weight: 853.63

[Reactions]
  2-Hydroxyisobutanoyl-CoA <=> (S)-3-Hydroxybutanoyl-CoA (R11334, EC 5.4.99.64)

[Cross-references]
  PubChem: 318172267
  PDB-CCD: 3KK[PDBj]
